Organism: Homo sapiens

Regulation collected from pathway and interaction resources:
1. MYC (Myc proto-oncogene protein) regulates transcription of [this gene product] [HTRIdb; PMID 18414489]
2. Binding partners, no direction known: CRK [DOMINO, SPIKE; PMID 17474147]

Intercellular roles and location: intracellular, receptor

Target: ABAT
Identifier: P80404
Protein name: 4-aminobutyrate aminotransferase, mitochondrial